Organism: Homo sapiens
Source: HGNC, mainclass

Members (4):
1. LTBP1, LTBP2, LTBP3, LTBP4

Category: Latent transforming growth factor beta binding proteins